SEC72 (SGD:S000004283)
GO-CAM causal activity model. Organism: Saccharomyces cerevisiae S288C.

Annotated activities:
- SEC72 acts in post-translational protein targeting to membrane, translocation [direct assay: PMID 7758110]
- SEC72 has transmembrane protein transporter activity; input MF(ALPHA)1 [direct assay: PMID 9252322]
Other statements:
- SEC72 (located in endoplasmic reticulum) [high throughput direct assay: PMID 14562095]
- SEC72 (part of Sec62/Sec63 complex) [physical interaction: PMID 8051213]